Pathway figure: Fatty acid metabolism
Paper: Regulation of Osteoclast Differentiation and Activity by Lipid Metabolism. Haemin Kim, et al. Cells. 2021 Jan;10(1):89. PMC7825801, F3
Automatic matches of the figure's words to Homo sapiens gene names (unchecked): HTD2, ACY1, FASN, CPT1A, HADH

Caption: Overview of fatty acid metabolism. (A) Fatty acid synthesis pathway. Upper panel: the processing of malonyl-CoA by multifunctional domains of FASN. Sequential molecules and key enzymes are described in a schematic diagram. ACC, acetyl-CoA carboxylase; FASN, fatty acid synthase; FASN domains: MAT, malonyl-CoA transferase; KAS, ketoacyl synthase; KAR, ketoacyl reductase; HTD2, hydroxyacyl-thioester reductase type 2; ETR, enoyl-thioester reductase; TE, thioesterase. (B) Fatty acid oxidation pathway. Cpt1A (Carnitine Palmitoyl transferase 1A) catalyzes the rate-limiting step in fatty acid oxidation. Sequential molecules and key enzymes are described in the bottom schematic diagram. ACAD, acyl-CoA dehydrogenase; ECH, enoyl-CoA hydratase; HADH, hydroxyacyl-CoA dehydrogenase.
